Pathway figure: PTEN lipid phosphatase inactivation in gastric tumorigenesis
Paper: PTEN lipid phosphatase inactivation links the hippo and PI3K/Akt pathways to induce gastric tumorigenesis. Wenting Xu, et al. J Exp Clin Cancer Res. 2018;37:198. PMC6104022, F6

Caption: A schematic model of the role and underlying mechanism of PTEN lipid phosphatase inactivation in GC development. PTEN lipid phosphatase inactivation negatively regulates the Hippo signaling pathway and activates the PI3K/Akt signaling pathway, leading to enhanced GC proliferation and migration and resulting in gastric tumorigenesis and development
